# CF(0)
Organism: Homo sapiens
Source: UniProt keyword, keyword

Members (13):
1. ATP5MC1, ATP5MC2, ATP5MC3, ATP5ME, ATP5MF, ATP5MG, ATP5MGL, ATP5PB, ATP5PD, ATP5PF, DMAC2L, MT-ATP6, MT-ATP8